EC 2.3.1.23: 1-acylglycerophosphocholine O-acyltransferase (BRENDA) (part 6 of 8)
Reaction: acyl-CoA + 1-acyl-sn-glycero-3-phosphocholine = CoA + 1,2-diacyl-sn-glycero-3-phosphocholine

Source tissue:
- LPCAT1 shows a wide tissue distribution, overview; Mus musculus [Nakanishi 2006]
- LPCAT4 mRNA is highly expressed in the epididymis, brain, testis, and ovary; Mus musculus [Shindou 2017]
- expression tissue distribution, overview; Mus musculus, Rattus norvegicus [Chen 2006]
- A-431 cell (high expression of both isoforms LCAT1 and LCAT2); Homo sapiens [Moessinger 2011]
- A-549 cell; Homo sapiens [Harayama 2009]
- adipocyte (by retrieving LPCAT3 expression pattern from Genevestigator); Homo sapiens [Kazachkov 2008]
- adipose (determined by RT-PCR analysis); Homo sapiens [Zhao 2008]
- adipose tissue (low content); Mus musculus [Eto 2020]
- alveolar cell type II; Mus musculus [Kita 2019]
- alveolar type II cell; Mus musculus, Rattus norvegicus [Nakanishi 2006, Chen 2006, Lin 2015]
- ATDC-5 cell; Mus musculus [Shindou 2017]
- blood (erythrocyte, probably 2 distinct enzymes); Homo sapiens [Rusnak 2000]
- blood (peripheral); Homo sapiens [Yang 2004]
- brain; Mus musculus, Rattus norvegicus, Bos taurus, Oryctolagus cuniculus, Homo sapiens [Wise 1980, Choy 1992, Deka 1986, Alberghina 1995, Chambers 2004, Yang 2004, Nakanishi 2006, Cheng 2009, Cao 2008, Shindou 2009, Hishikawa 2008, Kita 2019, Shindou 2017]
- brain (cortex); Oryctolagus cuniculus [Baker 1981]
- brain (low expression level); Mus musculus, Rattus norvegicus [Chen 2006]
- brain (predominantly, high expression level of LPEAT2, expression pattern analysis, overview. mLPEAT2 is expressed in all regions, with a comparatively high expression in the cortex); Mus musculus [Eto 2020]
- brain stem; Mus musculus [Eto 2020]
- C3H10T1/2 cell (a pluripotent embryonic murine mesenchymal cell line); Mus musculus [Shindou 2017]
- carcinoma cell (Ehrlich ascites); Mus musculus [Waku 1977]
- cartilage (LPCAT4 mRNA expression is stronger in the hypertrophic than in the prehypertrophic zone of cartilage); Mus musculus [Shindou 2017]
- cell culture (endothelial cells); Sus scrofa [Ezaki 1994]
- cell suspension culture; Brassica napus [Furukawa-Stoffer 2003]
- cerebellum; Mus musculus [Eto 2020]
- cerebral cortex (anterior and posterior); Mus musculus [Eto 2020]
- chondrocyte; Mus musculus [Shindou 2017]
- chondrogenic cell (lysophosphatidylcholine acyltransferase 4 (LPCAT4) mRNA expression and LPCAT enzymatic activity towards oleoyl-, linoleoyl-, (5Z,8Z,11Z,14Z)-eicosatetraenoyl-, and docosahexaenoyl-CoA increases in the late stage of chondrogenic differentiation, when mineralization occurs); Mus musculus [Shindou 2017]
- colon (low content); Mus musculus [Eto 2020]
- colon (very low level of expression); Homo sapiens [Yang 2004]
- colorectal adenocarcinoma cell; Homo sapiens [Mansilla 2009]
- corpus striatum; Mus musculus [Eto 2020]
- COS-7 cell; Homo sapiens [Akagi 2016]
- embryo (isolation of the microsomal fractions, three stages of seed development are chosen, 17, 24 and 31 days-after-flowering (DAF), in which it is possible to manually separate the embryo from the seed coat); Camelina sativa [Klinska 2019]
- epididymis; Mus musculus [Nakanishi 2006, Shindou 2009, Hishikawa 2008, Shindou 2017]
- epithelial cell; Mus musculus [Lin 2015]
- Friend erythroleukemia cell line; Mus musculus [Soupene 2008]
- gastric mucosa; Oryctolagus cuniculus [Choy 1992]
- heart; Cavia porcellus, Rattus norvegicus, Sus scrofa, Bos taurus, Oryctolagus cuniculus [Lands 1965, Needleman 1985, Sanjanwala 1989, Arthur 1987, Bouroudian 1988, Chambers 2004]
- heart (low content); Mus musculus [Eto 2020]
- heart (myocardium); Bos taurus [Sanjanwala 1988]
- heart (northern blot analysis); Homo sapiens [Kazachkov 2008]
- HEK-293 cell; Homo sapiens [Jain 2009, Harayama 2009, Ishibashi 2013]
- HEK-293A cell; Mus musculus, Homo sapiens [Kawana 2019]
- HEK-293T cell; Homo sapiens [Akagi 2016]
- HeLa cell; Homo sapiens [Chambers 2005, Harayama 2009, Akagi 2016]
- Hep-G2 cell; Homo sapiens [Akagi 2016, Singh 2017]
- HEPA 1-6 cell; Homo sapiens [Singh 2017]
- hepatocyte; Rattus norvegicus, Homo sapiens [Chambers 2005, Singh 2017]
- hepatocyte (primary); Homo sapiens [Beilstein 2017]
- hippocampus; Mus musculus [Eto 2020]
- Huh-7 cell; Homo sapiens [Akagi 2016, Singh 2017]
- Huh-7 cell (low expression of isoform LCAT1); Homo sapiens [Moessinger 2011]
- Huh-7.5.1 cell; Homo sapiens [Beilstein 2017]
- hypothalamus; Mus musculus [Eto 2020]
- intestinal stem cell; Mus musculus [Kita 2019]
- intestine; Rattus norvegicus, Mus musculus [Lands 1965, Kita 2019]
- intestine (low content); Mus musculus [Eto 2020]
- intestine (low expression level); Rattus norvegicus [Chen 2006]
- intestine (very low activity); Rattus norvegicus [Chambers 2004]
- kidney; Homo sapiens [Yang 2004]
- kidney (low activity); Rattus norvegicus [Chambers 2004]
- kidney (low content); Mus musculus [Eto 2020]
- kidney (northern blot analysis); Homo sapiens [Kazachkov 2008]
- L-929 cell; Homo sapiens [Akagi 2016]
- leaf; Allium ampeloprasum [Akermoum 2000]
- leukemia cell; Homo sapiens [Taniguchi 2015]
- leukocyte; Homo sapiens [Harayama 2009]
- liver; Rattus norvegicus, Oncorhynchus mykiss, Cavia porcellus, Sus scrofa, Bos taurus, Mammalia, Oryctolagus cuniculus, Mus musculus, Homo sapiens [Yamashita 1981, Koshlukova 1992, Livermore 1988, Gavino 1982, Lands 1965, Choy 1992, Hill 1968, Van den Bosch 1967, Yamashita 1975, Miki 1977, Holub 1979, Hasegawa-Sasaki 1980, Renooij 1981, Iritani 1984, Momchilova 1991, Yamashita 1973, Fyrst 1996, Chambers 2004, Yang 2004, Drecktrah 2003, Chambers 2005, Jackson 2008, Ishibashi 2013, Lin 2015, Singh 2017]
- liver (determined by RT-PCR analysis. Furthermore, peroxisome proliferator-activated receptor alpha agonists dose-dependently regulate LPCAT3 in liver in a peroxisome proliferator-activated receptor alpha-dependent fashion); Homo sapiens [Zhao 2008]
- liver (low content); Mus musculus [Eto 2020]
- lung; Oryctolagus cuniculus, Rattus norvegicus, Homo sapiens, Mus musculus [Estrada 1985, Estrada 1984, Choy 1992, Arche 1987, Holub 1980, Renooij 1981, Chambers 2004, Yang 2004, Nakanishi 2006, Cheng 2009, Harayama 2009, Jackson 2008, Moessinger 2011, Zou 2011, Bridges 2010, Lin 2015, Eto 2020, Fisher 2016]
- lung (LPCAT is predominantly expressed in the lung); Mus musculus [Chen 2006]
- lung (LPCAT is predominantly expressed in the lung, LPCAT expression in the developing and adult lung, overview); Rattus norvegicus [Chen 2006]
- lung (LPCAT1 is predominantly expressed in the lung, in particular in alveolar type II cells, but occurs also in other tissues); Mus musculus [Nakanishi 2006]
- lung (adenoma); Mus musculus [Renooij 1981]
- lung (highly expressed, detected by Northern blot analysis); Homo sapiens [Kazachkov 2008]
- lung (mainly); Mus musculus [Kita 2019]
- lung epithelial cell; Homo sapiens, Mus musculus, Rattus norvegicus [Fisher 2016]
- macrophage; Mus musculus, Homo sapiens [Shindou 2009, Taniguchi 2015, Kita 2019]
- macrophage (primary peripheral blood macrophages); Homo sapiens [Ishibashi 2013]
- MLE-12 cell; Mus musculus [Zou 2011]
- Mono-Mac-6 cell (priming of Mono-Mac-6 cells by IFNgamma appears to involve LPCAT); Homo sapiens [Neville 2005]
- monocyte; Homo sapiens [Neville 2005, Jackson 2004, Perez-Chacon 2010, Jackson 2008, Taniguchi 2015]
- muscle; Rattus norvegicus [Chambers 2004]
- muscle (low content); Mus musculus [Eto 2020]
- Neuro-2a cell; Mus musculus [Eto 2020]
- neutrophil; Homo sapiens [Gijon 2008, Jackson 2008]
- olfactory organ; Mus musculus [Eto 2020]
- ovary; Mus musculus [Nakanishi 2006, Shindou 2009, Hishikawa 2008, Shindou 2017]
- pancreas (determined by RT-PCR analysis); Homo sapiens [Zhao 2008]
- pancreas (northern blot analysis); Homo sapiens [Kazachkov 2008]
- pancreas (very low activity); Rattus norvegicus [Chambers 2004]
- placenta; Homo sapiens, Mus musculus [Gehring 1998, Yang 2004, Nakanishi 2006, Harayama 2009]
- plasma; Rattus norvegicus [Choy 1992, Momchilova 1991]
- platelet; Rattus norvegicus [Iritani 1984]
- reticulocyte; Mus musculus [Soupene 2008]
- retina; Mus musculus [Cheng 2009]
- retina (enzyme LPCAT1 quantitative real-time PCR expression analysis); Mus musculus [Akagi 2016]
- retina (mainly); Mus musculus [Kita 2019]
- retina (outer rod segment); Bos taurus [Jackson 2008]
- retina (rod outer segment); Bos taurus [Castagnet 1997]
- seed; Carthamus tinctorius [Lager 2015]
- seed (enzyme activity through seed development, overview); Camelina sativa [Klinska 2019]
- silique; Camelina sativa [Klinska 2019]
- smooth muscle; Mammalia [Choy 1992]
- spleen; Sus scrofa, Rattus norvegicus, Mus musculus, Homo sapiens [Kerkhoff 1996, Kerkhoff 1998, Chambers 2004, Nakanishi 2006, Chen 2006, Harayama 2009, Yamazaki 2013]
- spleen (low content); Mus musculus [Eto 2020]
- spleen (low expression level); Rattus norvegicus [Chen 2006]
- stomach; Rattus norvegicus [Chen 2006]
- stomach (higher content); Mus musculus [Eto 2020]
- testis; Rattus norvegicus, Mus musculus [Chambers 2004, Shindou 2009, Hishikawa 2008, Eto 2020, Shindou 2017]
- testis (northern blot analysis); Homo sapiens [Kazachkov 2008]
- THP-1 cell; Homo sapiens [Ishibashi 2013]
- thymocyte; Bos taurus [Weltzien 1979]
- thymus (highly expressed, detected by Northern blot analysis); Homo sapiens [Kazachkov 2008]
- tuber; Solanum tuberosum [Testet 1996]
- U-937 cell; Homo sapiens [Taniguchi 2015]

Post-translational modification:
- phosphoprotein (Prdx6 is phosphorylated at amino acid T177 by incubation with the MAPK, Erk 2, in the presence of Mg2+-ATP); Homo sapiens [Fisher 2016]
- phosphoprotein (in macrophages, extracellular stimuli such as ATP, PAF, and lipopolysaccharides phosphorylate and activate LPCAT2); Mus musculus [Kita 2019]
- phosphoprotein (lipopolysaccharide-induced phosphorylation at residue S34 leads to activation of enzyme. Phosphorylation is triggered through lipopolysaccharide-Toll like receptor 4 signalling and may directly depend on MAPK-activated protein kinase2); Mus musculus [Morimoto 2010]

Variants:
- LPCAT3 isozyme knockdown to about 25% activity in U-937 cells by siRNA. LPCAT3 siRNA-transfected cells show a spindle-shaped. morphology similar to that of M1-polarized macrophages, whereas control siRNAtransfected cells show a rounded morphology typical ofM2-polarized macrophages. Knockdown of LPCAT3 in phorbol ester-treated U-937 cells decreases LPCAT activity toward linoleoyl-CoA and arachidonoyl-CoA; Homo sapiens [Taniguchi 2015]
- construction of LPCAT1 knockout HeLa cells; Homo sapiens [Akagi 2016]
- construction of LPCAT1 knockout mice; Mus musculus [Akagi 2016]
- construction of LPCAT3-deficient mutant mice, phenotype, overview; Mus musculus [Kita 2019]
- construction of a LPCAT knockout mutant; Mus musculus [Fisher 2016]
- construction of two independent LPCAT1-deficient mouse lines; Mus musculus [Kita 2019]
- construction of two independent LPCAT1-deficient mouse lines. LPCAT1-KO mice also show decreased lung dipalmitoyl-PC and blood oxygenation levels, and lower survival ratios compared to wild-type mice in a ventilator-induced lung injury model, which is an acute lung inflammatory model; Mus musculus [Kita 2019]
- enzyme LPCAT3 gene silencing by siRNA; Homo sapiens [Ishibashi 2013]
- enzyme knockout in Neuro 2A cells via expression of mLPEAT2-siRNA; Mus musculus [Eto 2020]
- in a human hepatoma Huh7 cells, RNA interference-mediated knockdown of LPCAT3 results in virtually complete loss of membrane LPCAT activity, suggesting that LPCAT3 is primarily responsible for hepatic LPCAT activity; Homo sapiens [Zhao 2008]
- isozyme LPCAT4 is silenced in in ATDC5 cells, ATDC5 cells are transfected with LPCAT4 siRNA. LPCAT4 siRNA-transfected cells maintain viability 24 h after transfection. The transfected ATDC5 cells are cultured in alpha-MEM with ascorbic acid and ITS to induce chondrogenic differentiation. LPCAT4 siRNA transfection specifically suppresses mRNA expression of LPCAT4, without affecting LPCAT1-3 transcript levels, on day 15 after transfection. In control siRNA-transfected cells, LPCAT4 transcripts increase during chondrogenic differentiation. Knockdown of LPCAT4 does not change LPCAT enzymatic activity and the percentage of phosphatidylcholine species. Knockdown of LPCAT4 suppressed the mRNA expression of the chondrogenic differentiation markers, Col10, ALP, aggrecan, and TGF-beta and protein expression of Col10 on day 15 after transfection. The expression of Col2, Sox9, and Runx2 does not change. The knockdown of LPCAT4 suppresses the mRNA expression of BMP2, BMP6, and BMP7 during chondrogenic differentiation of ATDC5 cells; Mus musculus [Shindou 2017]
- membranes from HEK293 cells overexpressing LPCAT3 show significantly increased LPCAT activity as assessed by thin layer chromatography analysis with substrate preference toward unsaturated fatty acids; Homo sapiens [Zhao 2008]
- recombinant expression of Arabidopsis thaliana LPCAT2, differences in incorporation of [14C]oleoyl-CoA into PtdCho in microsomal preparations of ale1 yeast expressing AtLPCAT2 with and without DTNB, overview; Saccharomyces cerevisiae [Jasieniecka-Gazarkiewicz 2016]
- transient liver-specific knockdown of LPCAT3 in mice affecting PPARdelta-mediated activation of several hepatic genes involving in fatty acid metabolism, phenotype, overview; Mus musculus [Singh 2017]
- C211F (C211 is essential for activity); Homo sapiens [Harayama 2009]
- C211R (C211 is essential for activity); Homo sapiens [Harayama 2009]
- C211S (C211 is essential for activity); Homo sapiens [Harayama 2009]
- C47S (site-directed mutagenesis, construction of mutant endothelial cells via lentivirus transfection. The C47S mutant protein does not express peroxidase activity, but both PLA2 and LPCAT activities are preserved); Mus musculus [Fisher 2016]
- D140A (site-directed mutagenesis, construction of mutant endothelial cells via lentivirus transfection. The D140A mutant protein retains full peroxidase activity); Mus musculus [Fisher 2016]
- D31A (site-directed mutagenesis, construction of mutant endothelial cells via lentivirus transfection); Homo sapiens [Fisher 2016]
- D31A (site-directed mutagenesis, construction of mutant endothelial cells via lentivirus transfection, the mutant loses almost all LPCAT activity, but retains PLA2 activity); Mus musculus [Fisher 2016]
- H129A (site-directed mutagenesis, mutation of a residue in AGPAT motif I (HxxxxD), the mutant shows no LPEAT activity); Mus musculus [Eto 2020]
- H26A (site-directed mutagenesis, breeding of H26A Prdx6 knock-in mutant mice, the final targeting construct is linearized, sequence verified, and electroporated into C57Bl/6J ES cells (EAP6 ES cells) for insertion of the mutant sequences into the mouse genome by homologous recombination, positive clones are used for blastocyst injection into CD-1/BALB/c mice, chimeric H26A Prdx6 mice are bred to C57Bl/6J wild-type mice and the resulting heterozygotic mice are bred to homozygosity. The H26A mutant retains the ability to reduce short chain hydroperoxides, but cannot reduce phospholipid hydroperoxides, as they do not bind to the phospholipid substrate); Mus musculus [Fisher 2016]
- H26A (site-directed mutagenesis, construction of mutant endothelial cells via lentivirus transfection); Homo sapiens [Fisher 2016]
- M427T (naturally occuring mutation, does not significantly affect the activity or function); Homo sapiens [Mansilla 2009]
- N213A (putative N-glycosylation site); Homo sapiens [Harayama 2009]
- S32A (site-directed mutagenesis, the S32A mutant retains the ability to reduce short chain hydroperoxides, but cannot reduce phospholipid hydroperoxides, as they do not bind to the phospholipid substrate); Mus musculus [Fisher 2016]

References:
[Yamashita 1981] Yamashita, S.; Hosaka, K.; Miki, Y.; Numa, S. Glycerolipid acyltransferases from rat liver: 1-acylglycerophosphate acyltransferase, 1-acylglycerophosphorylcholine acyltransferase, and diacylglycerol acyltransferase (1981), Methods Enzymol., 71, 528-536.
[Koshlukova 1992] Koshlukova, S.; Momchilova-Pankova, A.; Markovska, T.; Kumanov, K. Phospholipid dependence of rat liver microsomal acyl:CoA synthetase and acyl-CoA:1-acyl-sn-glycero-3-phosphocholine O-acyltransferase (1992), J. Membr. Biol., 127, 113-119.
[Livermore 1988] Livermore, R.C.; Hazel, J.R. Properties of microsomal acyl-CoA:lysophosphatidylcholine acyltransferase from liver of thermally acclimated rainbow trout, Salmo gairdneri (1988), J. Comp. Physiol. B, 158, 363-368.
[Estrada 1985] Estrada, P.; Acebal, C.; Arche, R. Substrate selectivity of acyl-CoA:lysolecithin acyltransferase from rabbit lung (1985), Mol. Cell. Biochem., 69, 49-54.
[Estrada 1984] Estrada, P.; Acebal, C.; Bauluz, C.; Casals, C.; Arche, R. Influence of temperature on stability and activity of lysolecithin acyltransferase and acyl-CoA hydrolase from rabbit lung (1984), Biochem. Int., 8, 339-346.
[Gavino 1982] Gavino, V.C.; Deamer, D.W. Purification of acyl CoA:1-acyl-sn-glycero-3-phosphorylcholine acyltransferase (1982), J. Bioenerg. Biomembr., 14, 513-526.
[Waku 1977] Waku, K.; Nakazawa, Y. Regulation of the fatty acid composition of alkyl ether phospholipid in Ehrlich ascites tumor cells. The substrate specificities of 1-O-alkylglycerol 3-phosphate and 1-O-alkylglycero-3-phosphocholine acyltransferases (1977), J. Biochem., 82, 1779-1784.
[Lands 1965] Lands, W.E.M.; Hart, P. Metabolism of glycerolipids. VI. Specificities of acyl-CoA: phospholipid acyltransferases (1965), J. Biol. Chem., 240, 1905-1911.
[Weltzien 1979] Weltzien, H.U.; Richter, G.; Ferber, E. Detergent properties of water-soluble choline phosphatides. Selective solubilization of acyl-CoA:lysolecithin acyltransferase from thymocyte plasma membranes (1979), J. Biol. Chem., 254, 3652-3657.
[Wise 1980] Wise, R.W.; Sun, G.Y.; MacQuarrie, R. The kinetic properties of oleoyl-CoA:1-acyl-sn-glycero-3-phosphocholine O-acyltransferase from mouse-brain microsomes (1980), Eur. J. Biochem., 109, 201-206.
[Choy 1992] Choy, P.C.; Tardi, P.G.; Mukherjee, J.J. Lysophosphatidylcholine acyltransferase (1992), Methods Enzymol., 209, 80-86.
[Needleman 1985] Needleman, P.; Wyche, A.; Sprecher, H.; Elliott, W.J.; Evers, A. A unique cardiac cytosolic acyltransferase with preferential selectivity for fatty acids that form cyclooxygenase/lipoxygenase metabolites and reverse essential fatty acid deficiency (1985), Biochim. Biophys. Acta, 836, 267-273.
[Arche 1987] Arche, R.; Estrada, P.; Acebal, C. The kinetic mechanism of acyl-CoA:lysolecithin acyltransferase from rabbit lung (1987), Arch. Biochem. Biophys., 257, 131-139.
[Deka 1986] Deka, N.; Sun, G.Y.; MacQuarrie, R. Purification and properties of acyl-CoA:1-acyl-sn-glycero-3-phosphocholine-O-acyltransferase from bovine brain microsomes (1986), Arch. Biochem. Biophys., 246, 554-563.
[Sanjanwala 1988] Sanjanwala, M.; Sun, G.Y.; Cutrera, M.A.; MacQuarrie, R. Acylation of lysophosphatidylcholine in bovine heart muscle microsomes: purification and kinetic properties of acyl-CoA: 1-acyl-sn-glycero-3-phosphocholine O-acyltransferase (1988), Arch. Biochem. Biophys., 265, 476-483.
[Sanjanwala 1989] Sanjanwala, M.; Sun, G.Y.; MacQuarrie, R. Purification and kinetic properties of lysophosphatidylinositol acyltransferase from bovine heart muscle microsomes and comparison with lysophosphatidylcholine acyltransferase (1989), Arch. Biochem. Biophys., 271, 407-413.
[Baker 1981] Baker, R.R.; Chang, H.Y. A comparison of lysophosphatidylcholine acyltransferase activities in neuronal nuclei and microsomes isolated from immature rabbit cerebral cortex (1981), Biochim. Biophys. Acta, 666, 223-229.
[Arthur 1987] Arthur, G.; Page, L.L.; Zaborniak, C.L.; Choy, P.C. The acylation of lysophosphoradylglycerocholines in guinea-pig heart mitochondria (1987), Biochem. J., 242, 171-175.
[Hill 1968] Hill, E.E.; Lands, W.E.M. Incorporation of long-chain and polyunsaturated acids into phosphatidate and phosphatidylcholine (1968), Biochim. Biophys. Acta, 152, 645-648.
[Bouroudian 1988] Bouroudian, M.; Chautan, M.; Termine, E.; Lafont, H.; Nalbone, G. Use of a silicic acid microcolumn to assay acyl-CoA: lysophosphatidylcholine acyltransferase (1988), Biochim. Biophys. Acta, 960, 253-256.
[Holub 1980] Holub, B.J.; Piekarski, J.; Possmayer, F. Relative suitability of 1-palmitoyl and 1-stearoyl homologues of 1-acyl-sn-glycerylphosphorylcholine and different acyl donors for phosphatidylcholine synthesis via acyl-CoA:1-acyl-sn-glycero-3-phosphorylcholine acyltransferase in rat lung microsomes (1980), Can. J. Biochem., 58, 434-439.
[Van den Bosch 1967] Van den Bosch, H.; Van Golde, L.M.G.; Eibl, H.; Van Deenen, L.L.M. The acylation of 1-acylglycero-3-phosphorylcholines by rat-liver microsomes (1967), Biochim. Biophys. Acta, 144, 613-623.
[Yamashita 1975] Yamashita, S.; Nakaya, N.; Miki, Y.; Numa, S. Separation of 1-acylglycerolphosphate acyltransferase and 1-acylglycerolphosphorylcholine acyltransferase of rat liver microsomes (1975), Proc. Natl. Acad. Sci. USA, 72, 600-603.
[Miki 1977] Miki, Y.; Hosaka, K.; Yamashita, S.; Handa, H.; Numa, S. Acyl-acceptor specificities of 1-acylglycerolphosphate acyltransferase and 1-acylglycerophosphorylcholine acyltransferase resolved from rat liver microsomes (1977), Eur. J. Biochem., 81, 433-441.
[Holub 1979] Holub, B.J.; Macnaughton, J.A.; Piekarski, J. Synthesis of 1-palmitoyl and 1-stearoyl phosphatidylcholines from mixtures of acyl acceptors via acyl-CoA:1-acyl-sn-glycero-3-phosphorylcholine acyltransferase in liver microsomes (1979), Biochim. Biophys. Acta, 572, 413-422.
[Hasegawa-Sasaki 1980] Hasegawa-Sasaki, H.; Ohno, K. Extraction and partial purification of acyl-CoA:1-acyl-sn-glycero-3-phosphocholine acyltransferase from rat liver microsomes (1980), Biochim. Biophys. Acta, 617, 205-217.
[Renooij 1981] Renooij, W.; Snyder, F. Transmembrane orientation of palmitoyl-CoA: lysophosphatidylcholine acyltransferase in microsomes isolated from an alveolar type II cell adenoma and rat liver (1981), Biochim. Biophys. Acta, 666, 468-474.
[Iritani 1984] Iritani, N.; Ikeda, Y.; Kajitani, H. Selectivities of 1-acylglycerophosphorylcholine acyltransferase and acyl-CoA synthetase for n-3 polyunsaturated fatty acids in platelets and liver microsomes (1984), Biochim. Biophys. Acta, 793, 416-422.
[Momchilova 1991] Momchilova, A.B.; Markovska, T.T.; Koshlukova, S.E.; Koumanov, K.S.; Pankov, R.G. Phospholipid modifications influence acyl-CoA:1-acyl-glycero-3-phosphocholine O-acyltransferase in rat liver plasma membranes (1991), Biochem. Cell Biol., 69, 643-648.
[Yamashita 1973] Yamashita, S.; Hosaka, K.; Numa, S. Acyl-donor specificities of partially purified 1-acylglycerophosphate acyltransferase, 2-acylglycerophosphate acyltransferase and 1-acylglycerophosphorylcholine acyltransferase from rat-liver microsomes (1973), Eur. J. Biochem., 38, 25-31.
[Ezaki 1994] Ezaki, M.; Inoue, Y.; Tomita, I.; Tomita, T. Enhancement of lysolecithin acyltransferase activity by LDL in thrombin-stimulated porcine-cultured endothelial cells (1994), Biochim. Biophys. Acta, 1213, 75-81.
[Alberghina 1995] Alberghina, M.; Lupo, G.; Anfuso, C.D.; el Ghonemy, S.H. Lipid peroxidation inhibits acyl-CoA:-1-acyl-sn-glycero-3-phosphocholine O-acyltransferase but not CTP: phosphocholine cytidylyltransferase activity in rat brain membranes (1995), Neurochem. Int., 26, 477-487.
[Kerkhoff 1996] Kerkhoff, C.; Gehring, L.; Habben, K.; Resch, K.; Kaever, V. Identification of two different lysophosphatidylcholine:acyl-CoA acyltransferases (LAT) in pig spleen with putative distinct topological localization (1996), Biochim. Biophys. Acta, 1302, 249-256.
[Testet 1996] Testet, E.; Bessoule, J.J.; Mongrand, S.; Guillot-Salomon, T.; Cantrel, C.; Cassagne, C. Occurrence of an acyl-CoA:1-acylglycerophosphorylcholine acyltransferase in plant mitochondria (1996), FEBS Lett., 399, 87-91.
[Fyrst 1996] Fyrst, H.; Pham, D.V.; Lubin, B.H.; Kuypers, F.A. Formation of vesicles by the action of acyl-CoA:1-acyllsophosphatidylcholine acyltransferase from rat liver microsomes: optimal solubilization conditions and analysis of lipid composition and enzyme activity (1996), Biochemistry, 35, 2644-2650.
[Castagnet 1997] Castagnet, P.I.; Giusto, N.M. Acyl-CoA:lysophosphatidylcholine acyltransferase activity in bovine retina rod outer segments (1997), Arch. Biochem. Biophys., 340, 124-134.
[Gehring 1998] Gehring, L.; Haase, D.; Habben, K.; Kerkhoff, C.; Meyer, H.H.; Kaever, V. Synthesis of an unsaturated fatty acid analog (18-(4'-azido-2'-hydroxybenzoylamino)-oleic acid) and its interaction with lysophosphatidylcholine: acyl-CoA-O-acyltransferase (1998), J. Lipid Res., 39, 1118-1126.
[Kerkhoff 1998] Kerkhoff, C.; Habben, K.; Gehring, L.; Resch, K.; Kaever, V. Substrate specificity of acyl-CoA:lysophospholipid acyltransferase (LAT) from pig spleen (1998), Arch. Biochem. Biophys., 351, 220-226.
[Akermoum 2000] Akermoum, M.; Testet, E.; Cassagne, C.; Bessoule, J.J. Solubilization of the plastidial lysophosphatidylcholine acyltransferase from Allium porrum leaves: towards plants devoid of eukaryotic plastid lipids? (2000), Biochem. Soc. Trans., 28, 713-715.
[Rusnak 2000] Rusnak, A.; Coghlan, G.; Zelinski, T.; Hatch, G.M. Incorporation of fatty acids into phosphatidylcholine is reduced during storage of human erythrocytes: evidence for distinct lysophosphatidylcholine acyltransferases (2000), Mol. Cell. Biochem., 213, 137-143.
[Chambers 2004] Chambers, K.; Brown, W.J. Characterization of a novel CI-976-sensitive lysophospholipid acyltransferase that is associated with the Golgi complex (2004), Biochem. Biophys. Res. Commun., 313, 681-686.
[Neville 2005] Neville, N.T.; Parton, J.; Harwood, J.L.; Jackson, S.K. The activities of monocyte lysophosphatidylcholine acyltransferase and coenzyme A-independent transacylase are changed by the inflammatory cytokines tumor necrosis factor alpha and interferon gamma (2005), Biochim. Biophys. Acta, 1733, 232-238.
[Jackson 2004] Jackson, S.K.; Parton, J. Lysophospholipid acyltransferases in monocyte inflammatory responses and sepsis (2004), Immunobiology, 209, 31-38.
[Yang 2004] Yang, Y.; Cao, J.; Shi, Y. Identification and characterization of a gene encoding human LPGAT1, an endoplasmic reticulum-associated lysophosphatidylglycerol acyltransferase (2004), J. Biol. Chem., 279, 55866-55874.
[Furukawa-Stoffer 2003] Furukawa-Stoffer, T.L.; Boyle, R.M.; Thomson, A.L.; Sarna, M.A.; Weselake, R.J. Properties of lysophosphatidylcholine acyltransferase from Brassica napus cultures (2003), Lipids, 38, 651-656.
[Drecktrah 2003] Drecktrah, D.; Chambers, K.; Racoosin, E.L.; Cluett, E.B.; Gucwa, A.; Jackson, B.; Brown, W.J. Inhibition of a Golgi complex lysophospholipid acyltransferase induces membrane tubule formation and retrograde trafficking (2003), Mol. Biol. Cell, 14, 3459-3469.
[Nakanishi 2006] Nakanishi, H.; Shindou, H.; Hishikawa, D.; Harayama, T.; Ogasawara, R.; Suwabe, A.; Taguchi, R.; Shimizu, T. Cloning and characterization of mouse lung-type acyl-CoA:lysophosphatidylcholine acyltransferase 1 (LPCAT1). Expression in alveolar type II cells and possible involvement in surfactant production (2006), J. Biol. Chem., 281, 20140-20147.
[Chambers 2005] Chambers, K.; Judson, B.; Brown, W.J. A unique lysophospholipid acyltransferase (LPAT) antagonist, CI-976, affects secretory and endocytic membrane trafficking pathways (2005), J. Cell Sci., 118, 3061-3071.
[Chen 2006] Chen, X.; Hyatt, B.A.; Mucenski, M.L.; Mason, R.J.; Shannon, J.M. Identification and characterization of a lysophosphatidylcholine acyltransferase in alveolar type II cells (2006), Proc. Natl. Acad. Sci. USA, 103, 11724-11729.
[Zhao 2008] Zhao, Y.; Chen, Y.Q.; Bonacci, T.M.; Bredt, D.S.; Li, S.; Bensch, W.R.; Moller, D.E.; Kowala, M.; Konrad, R.J.; Cao, G. Identification and characterization of a major liver lysophosphatidylcholine acyltransferase (2008), J. Biol. Chem., 283, 8258-8265.
[Kazachkov 2008] Kazachkov, M.; Chen, Q.; Wang, L.; Zou, J. Substrate preferences of a lysophosphatidylcholine acyltransferase highlight its role in phospholipid remodeling (2008), Lipids, 43, 895-902.
[Cheng 2009] Cheng, L.; Han, X.; Shi, Y. A regulatory role of LPCAT1 in the synthesis of inflammatory lipids, PAF and LPC, in the retina of diabetic mice (2009), Am. J. Physiol. Endocrinol. Metab., 297, E1276-E1282.
[Cao 2008] Cao, J.; Shan, D.; Revett, T.; Li, D.; Wu, L.; Liu, W.; Tobin, J.F.; Gimeno, R.E. Molecular identification of a novel mammalian brain isoform of acyl-CoA:lysophospholipid acyltransferase with prominent ethanolamine lysophospholipid acylating activity, LPEAT2 (2008), J. Biol. Chem., 283, 19049-19057.
[Gijon 2008] Gijon, M.A.; Riekhof, W.R.; Zarini, S.; Murphy, R.C.; Voelker, D.R. Lysophospholipid acyltransferases and arachidonate recycling in human neutrophils (2008), J. Biol. Chem., 283, 30235-30245.
[Shindou 2009] Shindou, H.; Shimizu, T. Acyl-CoA:lysophospholipid acyltransferases (2009), J. Biol. Chem., 284, 1-5.
[Perez-Chacon 2010] Perez-Chacon, G.; Astudillo, A.M.; Ruiperez, V.; Balboa, M.A.; Balsinde, J. Signaling role for lysophosphatidylcholine acyltransferase 3 in receptor-regulated arachidonic acid reacylation reactions in human monocytes (2010), J. Immunol., 184, 1071-1078.
[Jain 2009] Jain, S.; Zhang, X.; Khandelwal, P.J.; Saunders, A.J.; Cummings, B.S.; Oelkers, P. Characterization of human lysophospholipid acyltransferase 3 (2009), J. Lipid Res., 50, 1563-1570.
[Harayama 2009] Harayama, T.; Shindou, H.; Shimizu, T. Biosynthesis of phosphatidylcholine by human lysophosphatidylcholine acyltransferase 1 (2009), J. Lipid Res., 50, 1824-1831.
[Mansilla 2009] Mansilla, F.; da Costa, K.A.; Wang, S.; Kruh?ffer, M.; Lewin, T.M.; Orntoft, T.F.; Coleman, R.A.; Birkenkamp-Demtroeder, K. Lysophosphatidylcholine acyltransferase 1 (LPCAT1) overexpression in human colorectal cancer (2009), J. Mol. Med., 87, 85-97.
[Jackson 2008] Jackson, S.K.; Abate, W.; Tonks, A.J. Lysophospholipid acyltransferases: novel potential regulators of the inflammatory response and target for new drug discovery (2008), Pharmacol. Ther., 119, 104-114.
[Hishikawa 2008] Hishikawa, D.; Shindou, H.; Kobayashi, S.; Nakanishi, H.; Taguchi, R.; Shimizu, T. Discovery of a lysophospholipid acyltransferase family essential for membrane asymmetry and diversity (2008), Proc. Natl. Acad. Sci. USA, 105, 2830-2835.
[Soupene 2008] Soupene, E.; Fyrst, H.; Kuypers, F. Mammalian acyl-CoA:lysophosphatidylcholine acyltransferase enzymes (2008), Proc. Natl. Acad. Sci. USA, 105, 88-93.
[Morimoto 2010] Morimoto, R.; Shindou, H.; Oda, Y.; Shimizu, T. Phosphorylation of lysophosphatidylcholine acyltransferase 2 at Ser34 enhances platelet-activating factor production in endotoxin-stimulated macrophages (2010), J. Biol. Chem., 285, 29857-29862.
[Moessinger 2011] Moessinger, C.; Kuerschner, L.; Spandl, J.; Shevchenko, A.; Thiele, C. Human lysophosphatidylcholine acyltransferases 1 and 2 are located in lipid droplets where they catalyze the formation of phosphatidylcholine (2011), J. Biol. Chem., 286, 21330-21339.
[Zou 2011] Zou, C.; Ellis, B.M.; Smith, R.M.; Chen, B.B.; Zhao, Y.; Mallampalli, R.K. Acyl-CoA:lysophosphatidylcholine acyltransferase I (Lpcat1) catalyzes histone protein O-palmitoylation to regulate mRNA synthesis (2011), J. Biol. Chem., 286, 28019-28025.
[Bridges 2010] Bridges, J.P.; Ikegami, M.; Brilli, L.L.; Chen, X.; Mason, R.J.; Shannon, J.M. LPCAT1 regulates surfactant phospholipid synthesis and is required for transitioning to air breathing in mice (2010), J. Clin. Invest., 120, 1736-1748.
[Ishibashi 2013] Ishibashi, M.; Varin, A.; Filomenko, R.; Lopez, T.; Athias, A.; Gambert, P.; Blache, D.; Thomas, C.; Gautier, T.; Lagrost, L.; Masson, D. Liver X receptor regulates arachidonic acid distribution and eicosanoid release in human macrophages: a key role for lysophosphatidylcholine acyltransferase 3 (2013), Arterioscler. Thromb. Vasc. Biol., 33, 1171-1179.
[Yamazaki 2013] Yamazaki, Y.; Yasuda, K.; Matsuyama, T.; Ishihara, T.; Higa, R.; Sawairi, T.; Yamaguchi, M.; Egi, M.; Akai, S.; Miyase, T.; Ikari, A.; Miwa, M.; Sugatani, J. A Penicillium sp. F33 metabolite and its synthetic derivatives inhibit acetyl-CoA:1-O-alkyl-sn-glycero-3-phosphocholine acetyltransferase (a key enzyme in platelet-activating factor biosynthesis) and carrageenan-induced paw edema in mice (2013), Biochem. Pharmacol., 86, 632-644.
[Lin 2015] Lin, S.; Ikegami, M.; Moon, C.; Naren, A.P.; Shannon, J.M. Lysophosphatidylcholine acyltransferase 1 (LPCAT1) specifically interacts with phospholipid transfer protein starD10 to facilitate surfactant phospholipid trafficking in alveolar type II cells (2015), J. Biol. Chem., 290, 18559-18574.
[Taniguchi 2015] Taniguchi, K.; Hikiji, H.; Okinaga, T.; Hashidate-Yoshida, T.; Shindou, H.; Ariyoshi, W.; Shimizu, T.; Tominaga, K.; Nishihara, T. Essential role of lysophosphatidylcholine acyltransferase 3 in the induction of macrophage polarization in PMA-treated U937 cells (2015), J. Cell. Biochem., 116, 2840-2848.
[Lager 2015] Lager, I.; Glab, B.; Eriksson, L.; Chen, G.; Banas, A.; Stymne, S. Novel reactions in acyl editing of phosphatidylcholine by lysophosphatidylcholine transacylase (LPCT) and acyl-CoA:glycerophosphocholine acyltransferase (GPCAT) activities in microsomal preparations of plant tissues (2015), Planta, 241, 347-358.
[Eto 2020] Eto, M.; Shindou, H.; Yamamoto, S.; Tamura-Nakano, M.; Shimizu, T. Lysophosphatidylethanolamine acyltransferase 2 (LPEAT2) incorporates DHA into phospholipids and has possible functions for fatty acid-induced cell death (2020), Biochem. Biophys. Res. Commun., 526, 246-252 .
[Kawana 2019] Kawana, H.; Kano, K.; Shindou, H.; Inoue, A.; Shimizu, T.; Aoki, J. An accurate and versatile method for determining the acyl group-introducing position of lysophospholipid acyltransferases (2019), Biochim. Biophys. Acta, 1864, 1053-1060 .
[Kita 2019] Kita, Y.; Shindou, H.; Shimizu, T. Cytosolic phospholipase A2 and lysophospholipid acyltransferases (2019), Biochim. Biophys. Acta, 1864, 838-845 .
[Akagi 2016] Akagi, S.; Kono, N.; Ariyama, H.; Shindou, H.; Shimizu, T.; Arai, H. Lysophosphatidylcholine acyltransferase 1 protects against cytotoxicity induced by polyunsaturated fatty acids (2016), FASEB J., 30, 2027-2039 .
[Beilstein 2017] Beilstein, F.; Lemasson, M.; Pene, V.; Rainteau, D.; Demignot, S.; Rosenberg, A.R. Lysophosphatidylcholine acyltransferase 1 is downregulated by hepatitis C virus impact on production of lipo-viro-particles (2017), Gut, 66, 2160-2169 .
[Singh 2017] Singh, A.B.; Liu, J. Identification of hepatic lysophosphatidylcholine acyltransferase 3 as a novel target gene regulated by peroxisome proliferator-activated receptor delta (2017), J. Biol. Chem., 292, 884-897 .
[Fisher 2016] Fisher, A.B.; Dodia, C.; Sorokina, E.M.; Li, H.; Zhou, S.; Raabe, T.; Feinstein, S.I. A novel lysophosphatidylcholine acyl transferase activity is expressed by peroxiredoxin 6 (2016), J. Lipid Res., 57, 587-596 .
[Jasieniecka-Gazarkiewicz 2016] Jasieniecka-Gazarkiewicz, K.; Demski, K.; Lager, I.; Stymne, S.; Banas, A. Possible role of different yeast and plant lysophospholipid acyl-CoA acyltransferases (LPLATs) in acyl remodelling of phospholipids (2016), Lipids, 51, 15-23 .
[Klinska 2019] Klinska, S.; Jasieniecka-Gazarkiewicz, K.; Banas, A. Acyl-CoA lysophosphatidylcholine acyltransferases (LPCATs) of Camelina sativa seeds biochemical properties and function (2019), Planta, 250, 1655-1670 .
[Shindou 2017] Shindou, H.; Shimizu, T.; Okinaga, T.; Seta, Y.; Tominaga, K.; Nishihara, T. Lysophosphatidylcholine acyltransferase 4 is involved in chondrogenic differentiation of ATDC5 cells (2017), Sci. Rep., 7, 16701 .